Possible Homo sapiens genes, matched automatically to the figure's text: TRAF4, SMURF2, MTOR

Caption: A TRAF4 and SMURF2 oppositely regulate HER2 and downstream AKT/mTOR pathway. SMURF2 binds to the HER2 cytoplasmic domain, and directly ubiquitinates it leading to HER2 degradation, whereas TRAF4 stabilizes HER2 by degrading SMURF2 and inhibiting the binding of SMURF2 to HER2. B TRAF4 upregulation mediates Trastuzumab resistance. Upregulated TRAF4 following Trastuzumab treatment protects HER2 receptor and downstream AKT/mTOR pathway via accelerating SMURF2 degradation and deportation from HER2. C TRAF4 inhibition leads to improved Trastuzumab sensitivity. Increased SMURF2 protein level after TRAF4 knockdown or knockout downregulates HER2 and downstream AKT/mTOR pathway.
Paper: TRAF4 hyperactivates HER2 signaling and contributes to Trastuzumab resistance in HER2-positive breast cancer. Yayun Gu, et al. Oncogene. 2022;41(35):4119-4129. PMC9417995, F7
Pathway figure: Schematic description of TRAF4/SMURF2-mediated regulation of HER2 signaling and Trastuzumab resistance in HER2+breast cancer cells
